Protein: Golga2 (golgin A2)
Species: Rattus norvegicus
Database: PhosphoSitePlus regulatory sites
Protein type: Cytoskeletal
UniProt: Q62839

Modified sites with a known effect (1):
- S37 phosphorylation: REYQQKNsPGVPAGA | process: cell cycle regulation | PMID 20699666
